Glyoxylate Metabolism in Escherichia coli KO11FL
Subsystem of iEKO11_1354, a genome-scale metabolic model of Escherichia coli KO11FL. It holds 4 reactions and 4 genes.

reaction | equation | compartment | EC | gene rule | PMID
GLXCL: Glyoxalate carboligase | 2 Glyoxylate + H+ → 2-Hydroxy-3-oxopropanoate + CO2 | cytosol | 4.1.1.47 | EKO11_3339 | -
GLYCK: Glycerate kinase | ATP + (R)-Glycerate → 3-Phospho-D-glycerate + ADP + H+ | cytosol | 2.7.1.31 | EKO11_3333 | -
GLYCLTDx: Glycolate dehydrogenase (NAD) | Glyoxylate + H+ + NADH → Glycolate + NAD+ | cytosol | 1.1.1.79, 1.1.1.26, 1.1.1.29 | EKO11_0175 or EKO11_2800 | -
GLYCLTDy: Glycolate dehydrogenase (NADP) | Glyoxylate + H+ + NADPH → Glycolate + NADP+ | cytosol | 1.1.1.79 | EKO11_2800 or EKO11_0175 | -

Genes: EKO11_3339, EKO11_3333, EKO11_0175, EKO11_2800